References for Cation Channel Sperm-associated Auxiliary Subunit, TMEM249, (TMEM249) Family (TC 8.A.214)

Huang, X., H. Miyata, H. Wang, G. Mori, R. Iida-Norita, M. Ikawa, R. Percudani, and J.J. Chung. (2023). A CUG-initiated CATSPERθ functions in the CatSper channel assembly and serves as a checkpoint for flagellar trafficking. bioRxiv.
Zintel, T.M., J. Pizzollo, C.G. Claypool, and C.C. Babbitt. (2024). Astrocytes Drive Divergent Metabolic Gene Expression in Humans and Chimpanzees. Genome Biol Evol 16:.